Candidate Homo sapiens genes, from OCR of the figure and alias matching: LEPR, GRB2, STAT3, MTOR, MMP7, CPT1B, EIF4E, CAD

Caption: Leptin binds to the LEPR and mediates multiple downstream pathways. The JAK/STAT pathway is mediated via homo-oligomerization of JAK2, with subsequent phosphorylation and activation of STAT transcription factors, such as CPT1B and c-myc. JAK also phosphorylates Tyr985, leading to phosphorylation of SHP2 and downstream activation of ERK and associated gene expression, including the oncogene c-fos. JAK also leads to activation of the PI3K pathway, whereby AKT is phosphorylated and mTOR is subsequently activated, leading to expression of EIF4E and CAD. JNK is another pathway activated by JAK, leading to downstream expression of genes including c-Jun (oncogene) and MMP7. Reprinted with permission, Cleveland Clinic Center for Medical Art & Photography © 2018. All Rights Reserved.
Paper: Leptin Regulation of Cancer Stem Cells in Breast and Gynecologic Cancer. Katie K Crean-Tate, et al. Endocrinology. 2018 Aug;159(8):3069-3080. PMC6669812, Figure 2
Pathway figure: Leptin binds to the LEPR and mediates multiple downstream pathways
